A drug

[Properties]
* Formula: C10BrF21
* Exact mass: 597.8848
* Mol weight: 598.98

[Efficacy]
* Anti-anemic

The drug described above: Perflubrodec (USAN/INN)
KEGG drug D08965

[Comment]
* Component of Oxygent (TN)
* Treatment of acute anemia (component of an intravascular temporary oxygen carrier that is intended to enhance oxygen transport)

[Cross-references]
* CAS: 307-43-7
* PubChem: 96025648
* LigandBox: D08965
* NIKKAJI: J193.720K
